Thermodynamics of the reactions of lombricine kinase (EC 2.7.3.5), NIST TECRDB

ATP(aq) + lombricine(aq) = ADP(aq) + N-w-phospholombricine(aq)
  Ellington W.R.; J. Exp. Biol.; 143 177 (1989). Method: NMR and enzymatic assay. Buffer: mercaptoethanol (0.014 mol dm-3) + Hepes (0.050 mol dm-3).
  - K' 32, T 308.15 K, pH 7.25, rating C